2,3,5-trichlorophenyl methyl sulfone
Rattus norvegicus, Comparative Toxicogenomics Database, MeSH C083522

2,3,5-trichlorophenyl methyl sulfone results in increased activity of protein:
- Alas1 (PMID 11996131)
- Cyb5a (PMID 8212004)
